# The Zinc (Zn2+)-Iron (Fe2+) Permease (ZIP) Family (TC 2.A.5)

Transporter Classification Database family. Class 2: Electrochemical Potential-driven Transporters; subclass 2.A: Porters (uniporters, symporters, antiporters). 70 transport systems.

2.A.5.1.1  High affinity zinc uptake transporter, Zrt1 Yeast, animals, plants Zrt1 of Saccharomyces cerevisiae
  Substrates: cadmium(2+), zinc(2+)
  Protein: ZRT1 (P32804) - High-affinity zinc transporter ZRT1 - Saccharomyces cerevisiae (strain ATCC 204508 / S288c) (Baker's yeast) - 8 TMS - Membrane / Multi-pass membrane protein
  PMIDs: 8322518, 8972578, 9169869, 8798516
  Pfam: PF02535

2.A.5.1.2  Iron regulated Fit1-mediated plasma membrane high affinity Fe2+ uptake transporter, Irt1 (also takes up Co2+, Mn2+, Zn2+ and possibly Cd2+ and Fe2+) (Korshunova et al., 1999; Schaaf et al., 2006)Plants, animals, yeast Irt1 of Arabidopsis thaliana
  Substrates: cadmium(2+), cobalt(2+), iron(2+), manganese(2+), zinc(2+)
  Protein: IRT1 (Q38856) - Fe(2+) transport protein 1 - Arabidopsis thaliana (Mouse-ear cress) - 8 TMS - Cell membrane / Multi-pass membrane protein
  PMIDs: 8643627, 10617198, 9784581, 10394943, 11035780, 12084823
  Pfam: PF02535

2.A.5.1.3  Zinc/iron uptake transporter, Zip1 (Grass et al., 2005; Grotz et al., 1998)PlantsZip1 of Arabidopsis thaliana (O81123)
  Substrates: iron(2+), zinc(2+)
  Protein: ZIP1 (O81123) - Zinc transporter 1 - Arabidopsis thaliana (Mouse-ear cress) - 8 TMS - Cell membrane / Multi-pass membrane protein
  PMIDs: 9618566, 10819329
  Pfam: PF02535

2.A.5.1.4  Iron-regulated Fit1-mediated (coregulated with Irt1) vacuolar high-affinity Fe2+ efflux (from the vacuole into the cytoplasm) transporter, Irt2 (also transports Zn2+ (Schaaf et al., 2006)PlantsIrt2 of Arabidopsis thaliana (O81850)
  Substrates: iron(2+), zinc(2+)
  Protein: IRT2 (O81850) - Fe(2+) transport protein 2 - Arabidopsis thaliana (Mouse-ear cress) - 9 TMS - Cell membrane / Multi-pass membrane protein
  PMIDs: 11389759, 10617198, 13129917
  Pfam: PF02535

2.A.5.1.5  Zinc (Zn2+) uptake transporter, ZIP8 (Ueno et al. 2010)
  Example: Eukaryota Viridiplantae ZIP8 of Oryza sativa (A3BI11)
  Substrates: zinc(2+)
  Protein: ZIP8 (A3BI11) - Zinc transporter 8 - Oryza sativa subsp. japonica (Rice) - 9 TMS - Cell membrane / Multi-pass membrane protein
  PMIDs: 16100779, 18089549, 15685292, 18038191, 20496122
  Pfam: PF02535

2.A.5.1.6  The Zn2+/Cd2+ transporter, ZNT1 (Nishida et al., 2011). The histidine-rich loop between TMSs 3 and 4 binds Cu2+ > Zn2+ > Ni2+ (Potocki et al. 2014). Expression of particular transmembrane transporters (e.g., members of the ZIP (ZNT1) and NRAMP (NRAMP4) families) leads to metal tolerance and accumulation in plants (Fasani et al. 2021).
  Example: Eukaryota Viridiplantae ZNT1 of Thlaspi caerulescens (Q9M7J1)
  Protein: Q9M7J1 - Zn and Cd transporter ZNT1 - Thlaspi caerulescens (Alpine penny-cress) - 8 TMS
  PMIDs: 10781104
  Pfam: PF02535

2.A.5.1.7  The Zn2+/Cd2+ transporter ZNT2 (Nishida et al., 2011)
  Example: Eukaryota Viridiplantae ZNT2 of Thlaspi caerulescens (Q92XE7)
  Substrates: cadmium(2+), zinc(2+)
  Protein: Q93XE7 - ZIP-like zinc transporter - Thlaspi caerulescens (Alpine penny-cress) - 8 TMS
  Pfam: PF02535

2.A.5.1.8  Zinc-regulated transporter 1 (High-affinity zinc transport (uptake) protein Zrt1) (Boch et al. 2008).
  Example: Eukaryota Fungi Zrt1 of Schizosaccharomyces pombe
  Substrates: zinc(2+)
  Protein: zrt1 (O94639) - High-affinity zinc transporter zrt1 - Schizosaccharomyces pombe (strain 972 / ATCC 24843) (Fission yeast) - 8 TMS - Endoplasmic reticulum membrane / Multi-pass membrane protein
  PMIDs: 11859360, 16823372, 18203864, 18257517
  Pfam: PF02535

2.A.5.1.9  Protein ZntC
  Example: Eukaryota Dictyosteliida ZntC of Dictyostelium discoideum
  Substrates: zinc(2+)
  Protein: zntC (Q54MB9) - Protein zntC - Dictyostelium discoideum (Social amoeba) - 8 TMS - Membrane / Multi-pass membrane protein
  PMIDs: 15875012, 18415938
  Pfam: PF02535

2.A.5.1.10  ZIP family porter of 392 aas
  Example: Eukaryota Peronosporales ZIP family member of Phytophthora infestans (strain T30-4) (Potato late blight fungus)
  Substrates: zinc(2+)
  Protein: PITG_06007 (D0N674) - Zinc (Zn2 )-Iron (Fe2 ) Permease (ZIP) Family - Phytophthora infestans (strain T30-4) (Potato late blight fungus) - 7 TMS

2.A.5.1.11  Ferrous iron (Fe2+) transporting ZIP family member, LIT1, required for intracellular growth and virulence (Huynh et al. 2006). Also transports other metal ions less efficiently. Residues involved in targetting and activity have been identified including His108, 283 and 309 (Jacques et al. 2010).
  Example: Eukaryota Kinetoplastida LIT1 of Leishmania major
  Substrates: iron(2+)
  Protein: LMJF_31_3060 (Q4Q5V1) - Lit1 - Leishmania major - 8 TMS - Cell outer membrane / Multi-pass membrane protein
  PMIDs: 16020728
  Pfam: PF02535

2.A.5.1.12  Root iron transporter IRT1 of 364 aas and 9 TMSs. Has an uncleaved signal peptide that targets the protein to the endoplasmic reticulum for transport to the plasma membrane (Zhang et al. 2014).
  Example: Eukaryota Viridiplantae IRT1 of Malus xiaojinensis (apple)
  Substrates: iron(2+)
  Protein: Q84XA2 - Root iron transporter protein - Malus baccata var. xiaojinensis (Apple) - 9 TMS

2.A.5.1.13  Ferrous iron (Fe2+) uptake transporter of 347 aas and 9 TMSs. Transports iron and possibly Cd2+ in this hyperaccumulating plant. Induced by iron deficiency and cadmium excess (Plaza et al. 2007).
  Example: Eukaryota Viridiplantae IRT1 of Noccaea caerulescens (Alpine penny-cress) (Thlaspi caerulescens)
  Substrates: cadmium(2+), iron(2+)
  Protein: Q0VJU0 - Putative Fe(II) transporter 1 - Noccaea caerulescens (Alpine penny-cress) - 9 TMS - Membrane / Multi-pass membrane protein

2.A.5.1.14  Low affinity zinc-regulated zinc uptake transporter, Zrt2 of 422 aas and 7 TMSs. Active in zinc-replete cells and is time-, temperature- and concentration-dependent. It prefers zinc over other metals as its substrate (Zhao and Eide 1996).
  Example: Eukaryota Fungi Zrt2 of Saccharomyces cerevisiae
  Substrates: zinc(2+)
  Protein: ZRT2 (Q12436) - Low-affinity zinc transporter ZRT2 - Saccharomyces cerevisiae (strain ATCC 204508 / S288c) (Baker's yeast) - 7 TMS - Membrane / Multi-pass membrane protein

2.A.5.1.15  Zinc transporter, Zrt1 of 468 aas and 7 TMSs. Receives Zn2+ from the secreted, extracellular zincophore protein, Pra1 for uptake of the metal. The binding site in Pra1 is in the C-terminal region of this 299 aa protein (Łoboda and Rowińska-Żyrek 2017). Pra1 is a cell surface protein with a single N-terminal TMS involved in the host-parasite interaction during candidal infection. With MP65, it represents a major component of the biofilm matrix. It sequesters zinc from host tissues and mediates leukocyte adhesion and migration (Citiulo et al. 2012).
  Example: Eukaryota Fungi Zrt1/Pra1 of Candida albicans and Candida dubliniensis (Yeast)
  Proteins: ZRT1 (B9WF52) - Zinc-regulated transporter, putative - Candida dubliniensis (strain CD36 / ATCC MYA-646 / CBS 7987 / NCPF 3949 / NRRL Y-17841) (Yeast) - 7 TMS; PRA1 (P87020) - pH-regulated antigen PRA1 - Candida albicans (strain SC5314 / ATCC MYA-2876) (Yeast) - 1 TMS - Secreted

2.A.5.1.16  Zinc uptake transporter of 352 aas and 8 TMSs. RaZIP1 is a high-affinity plasma membrane transporter specialized in Zn2+ uptake, but also taking up Cd2+ with lower affinity (Leonhardt et al. 2018).
  Example: Eukaryota Fungi Zip1 of Russula atropurpurea
  Substrates: zinc ion
  Protein: AMD82963.1 - zinc transporter protein ZIP1 - Russula atropurpurea - 8 TMS

2.A.5.1.17  Zinc/Iron/Cadmium ion transporter protein IRT1 of 355 aas and 9 TMSs. Regulated by MAP kinase 4 which therefore regulates cell death in the presence of Cd2+ (Zhang et al. 2019).
  Example: Eukaryota Viridiplantae IRT1 of Nicotiana tabacum (Common tobacco)
  Substrates: cadmium(2+), iron(2+), zinc ion
  Protein: LOC107812774 (A3KC69) - Iron transporter protein IRT1 - Nicotiana tabacum (Common tobacco) - 9 TMS - Membrane / Multi-pass membrane protein

2.A.5.1.18  ZIP1 of 358 aas and 9 TMSs in a 4 + 5 TMS arrangement. It transports Zn2+ and is induced by the absence of this ion in the medium (López-Millán et al. 2004).
  Example: Eukaryota Viridiplantae ZIP1 of Medicogo truncatula
  Substrates: zinc(2+)
  Protein: Q6VM20 - Metal transport protein - Medicago truncatula (Barrel medic) - 9 TMS - Membrane / Multi-pass membrane protein

2.A.5.1.19  ZIP5 of 374 aas and 9 TMSs in a 4 + 5 arrangement. It transports both Zn2+ and Fe2+ and is up regulated in medium deficient for Zn2+ and Mn2+.
  Example: Eukaryota Viridiplantae ZIP5 of Medicago truncatula
  Substrates: iron(2+), zinc(2+)
  Protein: Q6VM17 - Metal transport protein - Medicago truncatula (Barrel medic) - 8 TMS - Membrane / Multi-pass membrane protein

2.A.5.1.20  ZIP4 of 372 aas and 9 TMSs in a 4 + 5 TMS arrangement. Zip4 transports Mn2+ and is induced by the absence of Zn2+ in the external medium (López-Millán et al. 2004).
  Example: ZIP4 of Medicago truncatula
  Protein: Q6VM18 - Metal transport protein - Medicago truncatula (Barrel medic) - 9 TMS - Membrane / Multi-pass membrane protein

2.A.5.1.21  Zinc-regulated zinc transporting Zrt2 of 370 aas and 8 TMSs in a 3 + 5 TMS arrangement. It contains an extra-membrane disordered loop, corresponding to the amino acid sequence 126-215. Three Zrt2+ regions in this loop bind Zn2+ and Cu2+ with comparable affinities below pH 5, and therefore, may equally contribute to metal acquisition under the most acidic conditions in which the Zrt2 transporter is expressed (Bellotti et al. 2022).
  Example: Eukaryota Opisthokonta Zrt2 of Candida albicans
  Substrates: zinc(2+)
  Protein: ZRT2 (B9WAU5) - Zinc-regulated transporter, putative - Candida dubliniensis (strain CD36 / ATCC MYA-646 / CBS 7987 / NCPF 3949 / NRRL Y-17841) (Yeast) - 7 TMS - Membrane / Multi-pass membrane protein

2.A.5.1.22  Zinc (ZrfC) transporter of 522 aas and 9 TMSs in a 1 (N-terminal) + 3 (central; residues 200 - 300) + 5 TMSs (C-terminal). Aspergillus fumigatus, one of the most widespread opportunistic human fungal pathogens, adapts to zinc limitation by secreting a 310 amino acid Aspf2 zincophore, able to specifically bind Zn2+ and deliver it to ZrfC. Garstka et al. 2022 focused on the thermodynamics of Zn2+ complexes with unstructured regions of Aspf2; basing on a variety of spectrometric and potentiometric data, they show that the C-terminal part has the highest Zn(II)-binding affinity among the potential binding sites, and Ni2+ does not compete with Zn2+ binding to this region. The 14 amino acid Aspf2 C-terminus coordinates Zn2+ via two Cys thiolates and two His imidazoles (Garstka et al. 2022). The Aspf2 zincophore protein is a member of the Asp F2 family (TC# 8.A.190).
  Example: Eukaryota Opisthokonta ZrfC/Aspf2 of Aspergillus fumigatus
  Substrates: zinc(2+)
  Proteins: D3W9Z8 - Zinc transporter - Neosartorya fumigata (Aspergillus fumigatus) - 8 TMS; D3W9Z7 - Aspf2 - Neosartorya fumigata (Aspergillus fumigatus) - 1 TMS

2.A.5.2.1  Golgi Mn2 homeostasis protein (probably pumps Mn2 into cytoplasm), ATX2 (Eide, D.J, 1998)
  Example: Yeast ATX2 of Saccharomyces cerevisiae
  Substrates: manganese(2+)
  Protein: ATX2 (Q12067) - Metal homeostasis factor ATX2 - Saccharomyces cerevisiae (strain ATCC 204508 / S288c) (Baker's yeast) - 8 TMS - Golgi apparatus membrane / Multi-pass membrane protein
  PMIDs: 8887660, 9133743, 9169874, 17322287, 16847258
  Pfam: PF02535

2.A.5.3.1  Growth arrest-inducible protein Animals Growth arrest-inducible protein of Homo sapiens
  Substrates: zinc(2+)
  Protein: SLC39A2 (Q9NP94) - Zinc transporter ZIP2 - Homo sapiens (Human) - 8 TMS - Cell membrane / Multi-pass membrane protein
  PMIDs: 7751801, 10681536, 14702039, 12508121, 15489334
  Pfam: PF02535

2.A.5.3.2  Zn2+ uptake transporter, Zip1 (abundantly expressed; involved in zinc homeostasis rather than acquisition of dietary Zn2+) (Gaither and Eide, 2000).AnimalsZip1 of Homo sapiens (Q9NY26)
  Substrates: zinc(2+)
  Protein: SLC39A1 (Q9NY26) - Zinc transporter ZIP1 - Homo sapiens (Human) - 8 TMS - Cell membrane / Multi-pass membrane protein
  OMIM: 604740
  PMIDs: 10610721, 11696349, 10810093, 14702039, 15489334, 11301334, 12888280
  Pfam: PF02535

2.A.5.3.3  Zn2+ uptake transporter, Zip3 (poorly expressed; involved in Zn2+ homeostasis) (Dufner-Beattie et al., 2003).AnimalsZip3 of Homo sapiens (Q9BRY0)
  Substrates: zinc(2+)
  Protein: SLC39A3 (Q9BRY0) - Zinc transporter ZIP3 - Homo sapiens (Human) - 8 TMS - Membrane / Multi-pass membrane protein
  PMIDs: 14702039, 15489334, 18691976, 18669648, 19369195, 19690332
  Pfam: PF02535

2.A.5.3.4  Zinc transporter 1 (ZRT/IRT-like protein 1) (OsZIP1)
  Example: Eukaryota Viridiplantae ZIP1 of Oryza sativa
  Substrates: zinc(2+)
  Protein: ZIP1 (Q94DG6) - Zinc transporter 1 - Oryza sativa subsp. japonica (Rice) - 9 TMS - Cell membrane / Multi-pass membrane protein
  PMIDs: 12970480, 12447438, 16100779, 18089549
  Pfam: PF02535

2.A.5.3.5  Zinc transporter ZIP1 (DrZIP1) (Solute carrier family 39 member 1) (Zrt- and Irt-like protein 1) (ZIP-1) Eukaryota Metazoa Slc39a1 of Danio rerio
  Substrates: zinc(2+)
  Protein: slc39a1 (P59889) - Zinc transporter ZIP1 - Danio rerio (Zebrafish) (Brachydanio rerio) - 8 TMS - Cell membrane / Multi-pass membrane protein
  PMIDs: 15683366
  Pfam: PF02535

2.A.5.3.6  Zip1 (ZIP42C.1) Zn2+ uptake transporter of 352 aas; Zn/Fe regulated (Lye et al. 2013; Dechen et al. 2015).
  Example: Eukaryota Metazoa Zip1 of Drosophila melanogaster (Fruit fly)
  Substrates: zinc(2+)
  Protein: Zip42C.1 (Q7JZR2) - RE15841p - Drosophila melanogaster (Fruit fly) - 8 TMS

2.A.5.3.7  ZIP family member of 437 aas
  Example: Eukaryota Apicomplexa ZIP protein of Cryptosporidium parvum
  Substrates: zinc(2+)
  Protein: cgd6_490 (Q5CXM3) - Zinc ZIP transporter protein, putative - Cryptosporidium parvum (strain Iowa II) - 7 TMS

2.A.5.3.8  Zip3 or Zip89B Zinc uptake porter of 495 aas.
  Example: Eukaryota Metazoa Zip3 of Drosophila melanogaster
  Substrates: zinc(2+)
  Protein: Zip89B (Q9VEX1) - FI18611p1 - Drosophila melanogaster (Fruit fly) - 8 TMS

2.A.5.3.9  Putative zinc transporter of 298 aas and 8 TMSs.
  Example: Eukaryota Entamoebidae Zn2+ transporter of Entamoeba histolytica
  Substrates: zinc ion
  Protein: C4MBG1 - Zinc transporter, putative - Entamoeba histolytica - 8 TMS

2.A.5.3.10  Zinc transporter 11, ZnT11, of 349 aas and 9 TMSs (Yu et al. 2020).
  Example: Eukaryota Viridiplantae ZnT11 of Solanum tuberosum (potato)
  Substrates: zinc(2+)
  Protein: XP_015163654.1 - PREDICTED: zinc transporter 11 - Solanum tuberosum - 9 TMS

2.A.5.3.11  Zinc (Zn2+) transporter, ZIP1, of 358 aas and 8 TMSs in a 3 + 5 TMS arrangement.
  Example: Eukaryota Apicomplexa ZIP1 of Plasmodium falciparum
  Substrates: zinc(2+)
  Protein: ZIP1 (C6KST8) - Zinc transporter ZIP1 - Plasmodium falciparum (isolate 3D7) - 8 TMS - Membrane / Multi-pass membrane protein

2.A.5.3.12  ZIP domain-containing protein of 325 aas and 8 TMSs in a 3 + 5 TMS arrangement.
  Example: Eukaryota Apicomplexa Zip, zinc- and iron-transporting protein of Plasmodium falciparum
  Substrates: iron(2+), zinc(2+)
  Protein: ZIPCO (Q8IJI1) - Putative metal ion transporter ZIPCO - Plasmodium falciparum (isolate 3D7) - 6 TMS - Membrane / Multi-pass membrane protein

2.A.5.3.13  Zinc transporter 2, ZIP2, of 340 aas and 9 TMSs in a 4 + 5 TMS arrangement. SpZIP2 participates in the uptake and accumulation of Cd2+ into cells and might contribute to Cd2+ hyperaccumulation in S. plumbizincicola (Han et al. 2022).
  Example: Eukaryota Viridiplantae, Streptophyta ZIP2 of Sedum plumbizincicola
  Substrates: cadmium(2+), zinc(2+)
  Protein: UYD62624.1 - zinc transporter 2 - Sedum plumbizincicola - 9 TMS

2.A.5.4.1  Zip4 Zn2+ uptake transporter (Acrodermatitis enteropathica zinc-deficiency disease protein) (Dufner-Beattie et al., 2003)AnimalsZip4 of Homo sapiens
  Example: Zip5 of Homo sapiens (Q6ZMH5) [2.a.5.4.10, Zn2+ transporter, Zip5 (540aas; 1+3+3 TMSs; processed to a 3+3 TMS protein) (Basolateral membrane; carries out serosal to mucosal transport), Animals]
  Substrates: zinc(2+)
  Protein: SLC39A4 (Q6P5W5) - Zinc transporter ZIP4 - Homo sapiens (Human) - 5 TMS - Cell membrane / Multi-pass membrane protein
  OMIM: 201100, 607059
  PMIDs: 12068297, 14702039, 16421571, 15489334, 12032886, 14612438, 12787121
  Pfam: PF02535

2.A.5.4.2  Zinc transporter, LIV1 (essential for the nuclear localization of the zinc-finger protein Snail, a master regulator of the epithelial-mesenchymal transition in zebrafish gastrulation) (Yamashita et al., 2004)
  Example: LIV1 in Danio rerio (Q6L8F3) [Animals]
  Substrates: zinc(2+)
  Protein: slc39a6 (Q6L8F3) - Zinc transporter ZIP6 - Danio rerio (Zebrafish) (Brachydanio rerio) - 8 TMS - Apical cell membrane / Multi-pass membrane protein
  PMIDs: 15129296
  Pfam: PF02535

2.A.5.4.3  Zip7 golgi Zn2+ uptake (into the cytoplasm) transporter (Ke4, Slc39a7) (Huang et al., 2005). This protein can substitute for Iar1, the indole acetic acid-alanine resistance protein, of A. thaliana (Lasswell et al., 2000)AnimalsKe4 of Mus musculus (Q92504)
  Substrates: zinc(2+)
  Protein: SLC39A7 (Q92504) - Zinc transporter SLC39A7 - Homo sapiens (Human) - 7 TMS - Membrane / Multi-pass membrane protein
  OMIM: 601416
  PMIDs: 8812499, 14574404, 15489334, 12839489, 16083285, 18088087, 18691976, 19369195
  Pfam: PF02535

2.A.5.4.4  Bidirectional endoplasmic reticular Zn2+ transporter, Yke4 (346 aas; Kumanovics et al., 2006)YeastYke4 (YIL023c) of Saccharomyces cerevisiae (P40544)
  Substrates: zinc(2+)
  Protein: YKE4 (P40544) - Zinc transporter YKE4 - Saccharomyces cerevisiae (strain ATCC 204508 / S288c) (Baker's yeast) - 8 TMS - Endoplasmic reticulum membrane / Multi-pass membrane protein
  PMIDs: 9169870, 16760462, 16847258
  Pfam: PF02535

2.A.5.4.5  Zip14 Zn2+/Fe2+ uptake transporter (mobilized to the sinusoidal membrane of the hepatocyte during acute inflammation). May also transport other divalent cations including Cd2+.
  Example: Zip14 of Homo sapiens (Q6ZME8) [Animals]
  Substrates: cadmium(2+), iron(2+), manganese(2+), zinc(2+)
  Protein: SLC39A14 (Q15043) - Metal cation symporter ZIP14 - Homo sapiens (Human) - 7 TMS - Cell membrane / Multi-pass membrane protein
  OMIM: 608736
  PMIDs: 7584044, 14702039, 16421571, 15489334, 12659941, 15642354, 19159218, 19349973
  Pfam: PF02535

2.A.5.4.6  Zinc transporter, Zip10 (plays an essential role in the migratory activity of highly metastatic breast cancer cells) (Kagara et al., 2007)AnimalsZip10 of Homo sapiens (Q9ULF5)
  Substrates: zinc(2+)
  Protein: SLC39A10 (Q9ULF5) - Zinc transporter ZIP10 - Homo sapiens (Human) - 7 TMS - Membrane / Multi-pass membrane protein
  OMIM: 608733
  PMIDs: 10574462, 14702039, 17974005, 15489334, 17081983, 17359283, 18691976
  Pfam: PF02535

2.A.5.4.7  The indole acetic acid-alanine resistance protein 1, Iar1 (Lasswell et al., 2000)PlantsIar1 of Arabidopsis thaliana (Q9M647)
  Protein: IAR1 (Q9M647) - IAA-alanine resistance protein 1 - Arabidopsis thaliana (Mouse-ear cress) - 8 TMS - Membrane / Multi-pass membrane protein
  PMIDs: 11148286, 11130712, 14593172
  Pfam: PF02535

2.A.5.4.8  The divalent cation (M2+): bicarbonate (HCO3-) transporter (M2+:HCO3- = 1:2). Transports Cd2+ and Zn2+, and probably Cu2+, Pb2+, and Hg2+ (based on competitive inhibition studies (Liu et al., 2008))AnimalsZip8 of Mus musculus (Q91W10)
  Substrates: cadmium(2+), lead(2+), copper(2+), mercury(2+), zinc(2+), metal cation, hydrogencarbonate
  Protein: Slc39a8 (Q91W10) - Metal cation symporter ZIP8 - Mus musculus (Mouse) - 7 TMS - Membrane / Multi-pass membrane protein
  PMIDs: 16141072, 15489334
  Pfam: PF02535

2.A.5.4.9  Probable Zn2+ transporter, Zip13 (SLC39A13). Mice deficient in Zn transporter Slc39a13/Zip13 show changes in bone, teeth and connective tissue reminiscent of the clinical spectrum of human Ehlers-Danlos syndrome (EDS) (Fukada et al., 2008).
  Example: Zip13 of Mus musculus (Q8BZH0) [Animals]
  Substrates: zinc(2+)
  Protein: Slc39a13 (Q8BZH0) - Zinc transporter ZIP13 - Mus musculus (Mouse) - 7 TMS - Membrane / Multi-pass membrane protein
  PMIDs: 16141072, 19468303, 15489334
  Pfam: PF02535

2.A.5.4.10  Zn2+ transporter, Zip5 (540aas; 1+3+3 TMSs; processed to a 3+3 TMS protein) (Basolateral membrane; carries out serosal to mucosal transport)
  Example: Eukaryota Metazoa SLC39A5 of Homo sapiens
  Substrates: zinc(2+)
  Protein: SLC39A5 (Q6ZMH5) - Zinc transporter ZIP5 - Homo sapiens (Human) - 6 TMS - Basolateral cell membrane / Multi-pass membrane protein
  PMIDs: 14702039, 15489334, 15322118
  Pfam: PF02535

2.A.5.4.11  The Zn2+ and Cd2+ uptake porter, ZipB (nonsaturable; electrogenic) (Lin et al. 2010). Water-mediated zinc transport through the ZipB channel sugests an essential role of solvated water molecules in driving zinc coordination dynamics and transmembrane crossing (Gupta et al. 2019).
  Example: Bacteria Proteobacteria ZipB of Bordetella bronchispetica (Q2KXZ6)
  Substrates: cadmium(2+), zinc(2+)
  Protein: Q2KXZ6 - Putative zinc transporter - Bordetella avium (strain 197N) - 7 TMS
  PMIDs: 16885469
  Pfam: PF02535

2.A.5.4.12  ZIP13 Zn influx porter, an 8TMS homodimer with N- and C-termini facing the lumen of the Golgi. Important for connective tissue development. Its loss causes the Spondylocheiro dysplastic form of Ehlers-Danlos syndrome (Bin et al., 2011).
  Example: Eukaryota Metazoa SLC39A13 of Homo sapiens
  Substrates: zinc(2+)
  Protein: SLC39A13 (Q96H72) - Zinc transporter ZIP13 - Homo sapiens (Human) - 7 TMS - Membrane / Multi-pass membrane protein
  PMIDs: 14702039, 16554811, 15489334, 17974005, 18513683, 21917916
  Pfam: PF02535

2.A.5.4.13  Solute carrier family 39, SLC39 (zinc transporter), member 6, ZIP6. May be an evoltionary precursor of mammalian prion proteins (Schmitt-Ulms et al. 2009).
  Example: Eukaryota Metazoa SLC39A6 of Homo sapiens
  Substrates: zinc(2+)
  Protein: SLC39A6 (Q13433) - Zinc transporter ZIP6 - Homo sapiens (Human) - 8 TMS - Cell membrane / Multi-pass membrane protein
  PMIDs: 14702039, 16177791, 15489334, 15340161, 2903103, 12839489, 19413330, 19349973
  Pfam: PF02535

2.A.5.4.14  solute carrier family 39 (zinc transporter), member 12 Eukaryota Metazoa SLC39A12 of Homo sapiens
  Substrates: zinc(2+)
  Protein: SLC39A12 (Q504Y0) - Zinc transporter ZIP12 - Homo sapiens (Human) - 7 TMS - Membrane / Multi-pass membrane protein
  PMIDs: 14702039, 15164054, 15489334, 12107410, 15342556, 16311021, 16959974
  Pfam: PF02535

2.A.5.4.15  Zinc/iron/manganese/cadmium/selenium transporter ZIP8 (BCG-induced integral membrane protein in monocyte clone 103 protein) (LIV-1 subfamily of ZIP zinc transporter 6, LZT-Hs6; Solute carrier family 39 member 8; Zrt- and Irt-like protein 8) (Jenkitkasemwong et al. 2012). Functions in Cd2+ uptake, cell toxicity and hypertension (Zhang et al. 2015). Also transports selenium (Liang et al. 2021).
  Example: Eukaryota Metazoa SLC39A8 of Homo sapiens
  Substrates: cadmium(2+), iron(2+), manganese(2+), zinc(2+), selenium atom
  Protein: SLC39A8 (Q9C0K1) - Metal cation symporter ZIP8 - Homo sapiens (Human) - 7 TMS - Membrane / Multi-pass membrane protein
  PMIDs: 12504855, 14702039, 15498874, 15815621, 15489334, 19413330
  Pfam: PF02535

2.A.5.4.16  Zinc transporter Foi (Protein fear-of-intimacy) (Protein kastchen)
  Example: Eukaryota Metazoa Foi of Drosophila melanogaster
  Substrates: zinc(2+)
  Protein: foi (Q9VSL7) - Zinc transporter foi - Drosophila melanogaster (Fruit fly) - 6 TMS - Cell membrane / Multi-pass membrane protein
  PMIDs: 12702650, 15464587, 10731132, 12537572, 15509557, 18327897
  Pfam: PF02535

2.A.5.4.17  Zinc importer, ZupT of 291 aas and 6 TMSs (Herzberg et al. 2014).
  Example: Bacteria Proteobacteria ZupT of Cupriavidus metallidurans (Ralstonia metallidurans)
  Substrates: zinc(2+)
  Protein: Q1LK28 - Predicted divalent heavy-metal cations transporter - Cupriavidus metallidurans (strain ATCC 43123 / DSM 2839 / NBRC 102507 / CH34) - 6 TMS

2.A.5.4.18  Zinc transporter, ZIPT-7.1; regulates sperm activation in nematodes. In spermatids, inactive ZIPT-7.1 localizes to the intracellular membranous organelles, which contain higher levels of zinc than the cytoplasm. When sperm activation is triggered, ZIPT-7.1 activity increases, releasing zinc from internal stores. The resulting increase in cytoplasmic zinc promotes activatioin (Zhao et al. 2018).
  Example: Eukaryota Metazoa ZIPT-7.1 of Caenorhabditis elegans
  Substrates: zinc ion
  Protein: zipt-7.1 (Q9XUC4) - Zinc transporter zipt-7.1 - Caenorhabditis elegans - 7 TMS - Membrane / Multi-pass membrane protein

2.A.5.4.19  ZIP Zinc transporter of 231 aas and 8 TMSs
  Example: Archaea Candidatus Lokiarchaeota ZIP transporter of Lokiarchaeum sp. GC14_75
  Protein: KKK43741.1 - ZIP Zinc transporter - Lokiarchaeum sp. GC14_75 - 8 TMS

2.A.5.4.20  Zinc/Iron transporter, Zip13 (gene: Zip99c) of 355 aas and 8 TMSs. A conserved motif in TMS4 is DNXXH instead of the usual HNXXD; only the former motif, not the latter, allows iron transport (Zhao and Zhou 2019).
  Example: Eukaryota Metazoa Zip13 of Drosophila melanogaster (Fruit fly)
  Substrates: iron(2+), zinc(2+)
  Protein: Zip99C (Q9VAF0) - Zinc transporter ZIP13 homolog - Drosophila melanogaster (Fruit fly) - 8 TMS - Basolateral cell membrane / Multi-pass membrane protein

2.A.5.4.21  
  Substrates: zinc(2+)
  Protein: ous49165.1

2.A.5.5.1  Broad specificity heavy metal divalent cation uptake transporter, ZupT (Fe2+, Co2+, Mn2+, Cd2+ and Zn2+ are transported) (Grass et al., 2005). Point mutations change the specificity and kinetics of metal uptake (Taudte and Grass, 2010).
  Example: ZupT of E. coli (P0A8H3) [Bacteria]
  Protein: zupT (P0A8H3) - Zinc transporter ZupT - Escherichia coli (strain K12) - 8 TMS - Cell membrane / Multi-pass membrane protein
  PMIDs: 1314093, 9278503, 16738553, 11790762
  Pfam: PF02535

2.A.5.5.2  Zinc transporter ZIP11 (Solute carrier family 39 member 11) (Zrt- and Irt-like protein 11) (ZIP-11). In mice, Zip11 mRNA is abundantly expressed in testes and the digestive system including stomach, ileum and cecum. Analysis of cellular zinc content, metallothionein levels, and cell viability under high or low zinc conditions in cells transfected with a murine Zip11 expression plasmid, suggest that Zip11 is a zinc importer (Yu et al. 2013). ZIP11 may have a zinc and iron binuclear transport center for iorn and zinc (Roberts et al. 2021).
  Example: Eukaryota Metazoa SLC39A11 of Homo sapiens
  Substrates: zinc(2+)
  Protein: SLC39A11 (Q8N1S5) - Zinc transporter ZIP11 - Homo sapiens (Human) - 8 TMS - Membrane / Multi-pass membrane protein
  PMIDs: 11707075, 14702039, 16625196, 15489334
  Pfam: PF02535

2.A.5.5.3  Zinc-regulated transporter 3, Zrt3 (Vacuolar membrane zinc transporter)
  Example: Eukaryota Fungi Zrt3 of Saccharomyces cerevisiae
  Substrates: zinc(2+)
  Protein: ZRT3 (P34240) - Zinc-regulated transporter 3 - Saccharomyces cerevisiae (strain ATCC 204508 / S288c) (Baker's yeast) - 7 TMS - Vacuole membrane / Multi-pass membrane protein
  PMIDs: 8091858, 8196765, 8154185, 10856230, 15665377, 17330950, 18407956
  Pfam: PF02535

2.A.5.5.4  Probable zinc transporter zip2 Eukaryota Fungi zip2 of Schizosaccharomyces pombe
  Substrates: zinc(2+)
  Protein: zip2 (O94402) - Probable zinc transporter zip2 - Schizosaccharomyces pombe (strain 972 / ATCC 24843) (Fission yeast) - 7 TMS - Endoplasmic reticulum membrane / Multi-pass membrane protein
  PMIDs: 11859360, 21511999, 16823372, 18637840
  Pfam: PF02535

2.A.5.5.5  Zinc transporter ZupT Bacteria Chlamydiae/Verrucomicrobia group ZupT of Akkermansia muciniphila
  Substrates: zinc(2+)
  Protein: zupT (B2UL32) - Zinc transporter ZupT - Akkermansia muciniphila (strain ATCC BAA-835 / DSM 22959 / JCM 33894 / BCRC 81048 / CCUG 64013 / CIP 107961 / Muc) - 8 TMS - Cell membrane / Multi-pass membrane protein
  Pfam: PF02535

2.A.5.5.6  ZIP11, Zinc permease of 251 aas and 8 TMSs (Hudek et al. 2013). Transports zinc as well as cadmium, cobalt, copper, manganese and nickel.
  Example: Bacteria Cyanobacteria Zinc/Iron permease of Nostoc punctiforme
  Substrates: cadmium(2+), magnesium(2+), cobalt(2+), copper(2+), iron(2+), nickel(2+), zinc(2+)
  Protein: B2IXR4 - Zinc/iron permease - Nostoc punctiforme (strain ATCC 29133 / PCC 73102) - 8 TMS

2.A.5.5.7  Zip family protein of 651 aas, ZIL2
  Example: Eukaryota Viridiplantae ZIL2 of Chlamydomonas reinhardtii (Chlamydomonas smithii)
  Substrates: zinc(2+)
  Protein: A8J232 - ZIP family transporter - Chlamydomonas reinhardtii - 15 TMS

2.A.5.5.8  Zip family homologue of 553 aas and 16 TMSs
  Example: Eukaryota Viridiplantae ZIP family homologue of Volvox carteri
  Substrates: zinc(2+)
  Protein: D8UIU6 - ZIP family transporter - Volvox carteri (Green alga) - 16 TMS

2.A.5.5.10  ZIP family Zinc/Iron transporter with 267 aas and 7 or 8 TMSs
  Example: Bacteria Proteobacteria ZIP of Desulfovibrio vulgaris
  Substrates: iron(2+), zinc(2+)
  Protein: Q72FY4 - ZIP zinc transporter family protein - Desulfovibrio vulgaris (strain ATCC 29579 / DSM 644 / NCIMB 8303 / VKM B-1760 / Hildenborough) - 7 TMS - Membrane / Multi-pass membrane protein

2.A.5.5.11  ZupT zinc transporter of 277 aas and 7 or 8 TMSs.
  Example: Bacteria Proteobacteria ZupT of Desulfovibrio vulgaris
  Substrates: zinc(2+)
  Protein: zupT (Q72WF3) - Zinc transporter ZupT - Nitratidesulfovibrio vulgaris (strain ATCC 29579 / DSM 644 / CCUG 34227 / NCIMB 8303 / VKM B-1760 / Hildenborough) (Desulfovibrio vulgaris) - 7 TMS - Cell membrane / Multi-pass membrane protein

2.A.5.5.12  Fe2+/Zn2+ transporter, ZupT, of 226 aas and 8 - 10 TMSs (Chanket et al. 2024).
  Example: ZupT of Clostridioides difficile (strain 630) (Peptoclostridium difficile) [Bacteria, Bacillota]
  Substrates: iron(2+), zinc(2+)
  Protein: Q180Y1 - Zinc/iron permease - Clostridioides difficile (strain 630) (Peptoclostridium difficile) - 8 TMS - Membrane / Multi-pass membrane protein

2.A.5.6.1  The Fe2+ transporter, Lit1, required for intracellular growth and virulence of Leishmania (Huynh and Andrews, 2007)ProtozoansLit1 of Leishmania major (Q4Q5V1)
  Substrates: zinc(2+)
  Protein: SLC39A9 (Q9NUM3) - Zinc transporter ZIP9 - Homo sapiens (Human) - 8 TMS - Membrane / Multi-pass membrane protein
  PMIDs: 12975309, 14702039, 15489334
  Pfam: PF02535

2.A.5.7.1  Zip family member, ZIP9 (SLC39A9) (307aas; 8 TMSs)
  Example: SLC39A9 of Homo sapiens (Q9NUM3) [Animals]